Organism: Gluconacetobacter diazotrophicus (strain ATCC 49037 / DSM 5601 / CCUG 37298 / CIP 103539 / LMG 7603 / PAl5)

Sub-pathway: coproporphyrinogen-III from 5-aminolevulinate
Step 4 of 4: Uroporphyrinogen decarboxylase, gene hemE (GDI1215), UniProt A9HDX7, EC 4.1.1.37
  uroporphyrinogen III + 4 H(+) = coproporphyrinogen III + 4 CO2 [RHEA:19865]
  Location: Cytoplasm
  Evidence for the pathway: by sequence model

Pathway: protoporphyrin-IX biosynthesis (porphyrin-containing compound metabolism) in Gluconacetobacter diazotrophicus (strain ATCC 49037 / DSM 5601 / CCUG 37298 / CIP 103539 / LMG 7603 / PAl5).
